Esmolol Action Pathway
Source: PathBank, through Pathway Commons. Organism: Homo sapiens.
Genes (45): ABCC8, ABCC9, ALG10B, ATP1A1, ATP1A2, ATP1A3, ATP1A4, ATP1B1, ATP1B2, ATP1B3, CACNA1C, CACNA1G, CACNA1H, CACNA2D2, CACNB1, DLG1, FXYD2, HCN4, KCNA5, KCND3, KCNE1, KCNE2, KCNH2, KCNIP2, KCNJ11, KCNJ2, KCNJ3, KCNJ4, KCNJ5, KCNJ8, KCNK1, KCNQ1, RYR2, SCN5A, SCNN1A, SCNN1B, SCNN1D, SCNN1G, SLC8A1, SNTA1, SNTB1, SNTB2, TPM1, TPM2, TRPV5
Small molecules (3): calcium(2+); potassium(1+); sodium(1+)
The pairs below are inferred automatically from reactions and complexes. Any citations are for those, not for the pair itself.

Binary relations derived from the pathway's reactions:
- Each of ABCC8, ABCC9, KCNA5, KCND3, KCNE1, KCNE2, KCNH2, KCNIP2, KCNJ11, KCNJ2, KCNJ3, KCNJ4, KCNJ5, KCNJ8, KCNK1, KCNQ1 catalyses a step that precedes the step catalysed by ATP1A1, ATP1A2, ATP1A3, ATP1A4, ATP1B1, ATP1B2, ATP1B3, FXYD2 [PMID 2430951, 2477373, 2559024, 2838329, 8798450, 8918259 and 64 more]; HCN4.
- Each of ALG10B, SNTA1, SNTB1, SNTB2 catalyses a step that precedes the step catalysed by ATP1A1, ATP1A2, ATP1A3, ATP1A4, ATP1B1, ATP1B2, ATP1B3, FXYD2, HCN4.
- Each of ATP1A1, ATP1A2, ATP1A3, ATP1A4, ATP1B1, ATP1B2, ATP1B3, FXYD2 catalyses a step that precedes the step catalysed by ABCC8, ABCC9, KCNA5, KCND3, KCNE1, KCNE2, KCNH2, KCNIP2, KCNJ11, KCNJ2, KCNJ3, KCNJ4, KCNJ5, KCNJ8, KCNK1, KCNQ1 [PMID 2430951, 2477373, 2559024, 2838329, 8798450, 8918259 and 64 more]; ALG10B, SNTA1, SNTB1, SNTB2; DLG1, SCN5A, SCNN1A, SCNN1B, SCNN1D, SCNN1G [PMID 1309946, 1325650, 2430951, 2477373, 2559024, 2838329 and 51 more]; SLC8A1 [PMID 1374913, 2430951, 2477373, 2559024, 2838329, 8021246 and 12 more].
- Each of CACNA1C, CACNA2D2, CACNB1, TRPV5 catalyses a step that precedes the step catalysed by RYR2; SLC8A1 [PMID 1309948, 1374913, 2457808, 2844759, 5961668, 6218823 and 54 more].
- Each of CACNA1G, CACNA1H catalyses a step that precedes the step catalysed by RYR2, SLC8A1.
- Each of DLG1, SCN5A, SCNN1A, SCNN1B, SCNN1D, SCNN1G catalyses a step that precedes the step catalysed by ATP1A1, ATP1A2, ATP1A3, ATP1A4, ATP1B1, ATP1B2, ATP1B3, FXYD2 [PMID 1309946, 1325650, 2430951, 2477373, 2559024, 2838329 and 51 more]; HCN4.
- HCN4 catalyses a step that precedes the step catalysed by ABCC8, ALG10B, DLG1, KCNA5, KCND3, KCNE1, KCNE2, KCNH2, KCNIP2, KCNJ2, KCNJ3, KCNJ4, KCNJ5, KCNJ8, KCNK1, KCNQ1, SCN5A, SCNN1A, SCNN1B, SCNN1D, SCNN1G, SLC8A1, SNTA1, SNTB1, SNTB2; ABCC9, KCNJ11 [PMID 9023774, 9230439, 9452476, 9831708, 10025409, 10219239 and 55 more].
- SLC8A1 catalyses a step that precedes the step catalysed by ATP1A1, ATP1A2, ATP1A3, ATP1A4, ATP1B1, ATP1B2, ATP1B3, FXYD2 [PMID 1374913, 2430951, 2477373, 2559024, 2838329, 8021246 and 12 more]; CACNA1C, CACNA2D2, CACNB1, TRPV5 [PMID 1309948, 1374913, 2457808, 2844759, 5961668, 6218823 and 54 more]; CACNA1G, CACNA1H, HCN4.
- Each of ABCC8, ABCC9, KCNA5, KCND3, KCNE1, KCNE2, KCNH2, KCNIP2, KCNJ11, KCNJ2, KCNJ3, KCNJ4, KCNJ5, KCNJ8, KCNK1, KCNQ1 controls transport of the chemical potassium(1+) [PMID 9023774, 9230439, 9452476, 9831708, 10025409, 10219239 and 51 more].
- Each of ALG10B, DLG1 controls transport of the chemical potassium(1+).
- Each of ATP1A1, ATP1A2, ATP1A3, ATP1A4, ATP1B1, ATP1B2, ATP1B3 controls transport of the chemical sodium(1+) [PMID 2430951, 2477373, 2559024, 2838329, 8798450, 8918259 and 7 more]; potassium(1+) [PMID 2430951, 2477373, 2559024, 2838329, 8798450, 8833915 and 10 more].
- Each of CACNA1C, CACNA2D2 controls transport of the chemical calcium(2+) [PMID 1309948, 2457808, 2844759, 5961668, 6218823, 7641683 and 63 more].
- Each of CACNA1G, CACNA1H controls transport of the chemical calcium(2+).
- Each of CACNB1, TRPV5 controls transport of the chemical calcium(2+) [PMID 1309948, 2457808, 2844759, 5961668, 6218823, 8107964 and 49 more].
- FXYD2 controls transport of the chemical potassium(1+), sodium(1+) [PMID 2430951, 2477373, 2559024, 2838329, 8798450, 8918259 and 7 more].
- HCN4 controls transport of the chemical sodium(1+); potassium(1+) [PMID 9023774, 9230439, 9452476, 9831708, 10025409, 10219239 and 51 more].
- RYR2 controls transport of the chemical calcium(2+) [PMID 2298749, 2321095, 2536303, 7588753, 8809036, 9395096 and 10 more].
- Each of SCN5A, SCNN1A, SCNN1B, SCNN1D, SCNN1G controls transport of the chemical sodium(1+) [PMID 1309946, 1325650, 7720699, 8626462, 8987816, 9037075 and 38 more].
- SLC8A1 controls transport of the chemical calcium(2+), sodium(1+) [PMID 1374913, 8021246, 12406570, 20298697, 26421717].
- Each of SNTA1, SNTB1, SNTB2 controls transport of the chemical sodium(1+).
- Found in complexes with one another: ATP1A1, ATP1A2, ATP1A3, ATP1A4, ATP1B1, ATP1B2, ATP1B3, FXYD2 [PMID 14681455, 18075585, 19542013, 21228272, 25772291, 35803952 and 1 more].
- Found in complexes with one another: ABCC8, ABCC9, KCNJ11, KCNJ8 [PMID 9182806, 9382894, 9488482, 9831708, 10194514, 14681455 and 6 more].
- Found in complexes with one another: SCN5A, SNTA1, SNTB1, SNTB2 [PMID 14681455, 19899002, 29068540].
- Found in complexes with one another: ALG10B, KCNE2, KCNH2 [PMID 10219239, 14681455].
- Found in complexes with one another: CACNA1C, CACNA2D2, CACNB1.
- Found in complexes with one another: CACNA1G, CACNA1H.
- Found in complexes with one another: DLG1, KCNA5.
- Found in complexes with one another: KCND3, KCNIP2.
- Found in complexes with one another: KCNE1, KCNQ1 [PMID 12623297, 14681455, 20974964, 25037568].
- Found in complexes with one another: KCNJ2, KCNJ4.
- Found in complexes with one another: KCNJ3, KCNJ5 [PMID 9478984, 9765280, 14681455].
- Found in complexes with one another: TPM1, TPM2.